Candidate Homo sapiens genes, from OCR of the figure and alias matching: FKBP10, ISLR, MOB1A, FKBP9

Caption: (A) Functional network of proteins in stage 2 breast cancer samples, (confidence level = 0.150). (B) Molecular pathway of proteins as predicted by STRING. Schematic representation of potential protein-protein interactions. This is predicted directly by DAVID, each ellipse represents a protein, and the representation suggests the interaction pathway. In this case, MOB1A interacts independently with FKBP9 and FKBP10.
Paper: Comparative proteomic analysis of different stages of breast cancer tissues using ultra high performance liquid chromatography tandem mass spectrometer. Abdullah Saleh Al-wajeeh, et al. PLoS One. 2020;15(1):e0227404. PMC6964830, F5
Pathway figure: Functional network of proteins in stage 2 breast cancer samples, (confidence level = 0.150)
